Reaction: Malonyl-CoA + Cyanidin 3-O-glucoside <-> Coenzyme A + Cyanidin 3-O-(6-O-malonyl-beta-D-glucoside) (SABIO-RK)